Organism: Mus musculus
Source: CORUM 5.0

Subunits:
1. Nod2
2. Ybx1

Complex: Nod2-Ybx1 complex